Reaction: H(+) (MNXM1) [side 1] + ADP (MNXM40333) [side 1] + cyclosporin A metabolite M21 (MNXM744615) [side 2] + phosphate (MNXM9) [side 1] = ATP (MNXM3) [side 1] + cyclosporin A metabolite M21 (MNXM744615) [side 1] + H2O (WATER) [side 1]
Mass and charge balanced. Transport between compartments.
Compounds:
- H(+) (MNXM1; mnx:PROTON), H, charge 1, SMILES [H+]
- ADP (MNXM40333; chebi:456216), C10H12N5O10P2, charge -3, SMILES NC1=NC=NC2=C1N=CN2[C@@H]1O[C@H](COP(=O)([O-])OP(=O)([O-])[O-])[C@@H](O)[C@H]1O
- cyclosporin A metabolite M21 (MNXM744615; chebi:140171), C61H109N11O12, charge 0, SMILES C/C=C/C[C@@H](C)[C@@H](O)[C@H]1C(=O)N[C@@H](CC)C(=O)N(C)CC(=O)N[C@@H](CC(C)C)C(=O)N[C@@H](C(C)C)C(=O)N(C)[C@@H](CC(C)C)C(=O)N[C@@H](C)C(=O)N[C@H](C)C(=O)N(C)[C@@H](CC(C)C)C(=O)N(C)[C@@H](CC(C)C)C(=O)N(C)[C@@H](C(C)C)C(=O)N1C
- phosphate (MNXM9; chebi:43474), HO4P, charge -2, SMILES [H]OP(=O)([O-])[O-]
- ATP (MNXM3; chebi:30616), C10H12N5O13P3, charge -4, SMILES NC1=NC=NC2=C1N=CN2[C@@H]1O[C@H](COP(=O)([O-])OP(=O)([O-])OP(=O)([O-])[O-])[C@@H](O)[C@H]1O
- H2O (WATER; mnx:WATER), H2O, charge 0, SMILES [H]O[H]

The same reaction in each source database:
- BiGG: ADP C10H12N5O10P2 [cytosol] + H+ [cytosol] + Phosphate [cytosol] + AM4N (cyclosporine) [extracellular] = ATP C10H12N5O13P3 [cytosol] + H2O H2O [cytosol] + AM4N (cyclosporine) [cytosol]
- VMH: Water [cytosol] + ATP [cytosol] + AM4N (cyclosporine) [cytosol] => h [cytosol] + ADP [cytosol] + hydrogenphosphate [cytosol] + AM4N (cyclosporine) [extracellular]

Names: Efflux of AM4N-cyclosporine into bile

Source identifiers: BiGG AM4NCSteb, VMH AM4NCSteb
MetaNetX MNXR154633
